Causal activity model. Organism: Homo sapiens.

1. protein-membrane adaptor activity, enabled by VAPB [PMID 33296653]
   occurs in: endoplasmic reticulum-trans-Golgi network membrane contact site [PMID 36853333]
   part of: phospholipid transfer to membrane [PMID 36853333]
   directly positively regulates (+) step 2 (intermembrane lipid transporter complex phosphatidylserine-phosphatidylinositol-4-phosphate exchange activity) [PMID 33296653]
2. phosphatidylserine-phosphatidylinositol-4-phosphate exchange activity, enabled by intermembrane lipid transporter complex (made of OSBPL10, OSBPL9) [PMID 36853333]
   3-sn-phosphatidyl-L-serine(1-) (located in cytoplasmic side of endoplasmic reticulum membrane) + 1-phosphatidyl-1D-myo-inositol 4-phosphate(3-) (located in cytoplasmic side of trans-Golgi network membrane) => 3-sn-phosphatidyl-L-serine(1-) (located in cytoplasmic side of trans-Golgi network membrane) + 1-phosphatidyl-1D-myo-inositol 4-phosphate(3-) (located in cytoplasmic side of endoplasmic reticulum membrane) [PMID 39106189]
   occurs in: endoplasmic reticulum-trans-Golgi network membrane contact site [PMID 36853333]
   part of: phospholipid transfer to membrane [PMID 36853333]

Gene products: OSBPL10, OSBPL9, VAPB

Model: PS/PtdIns4P exchange by OSBPL9/OSBPL10 in ER-TGN membrane contact site (Human)